Pathway figure: The Tripartite Glutamatergic Synapse in the Pathophysiology and Therapeutics of Mood Disorders
Paper: The Role of the Tripartite Glutamatergic Synapse in the Pathophysiology and Therapeutics of Mood Disorders. Rodrigo Machado-Vieira, et al. Neuroscientist. ;15(5):525-539. PMC2762009, Figure 1
Automatic matches of the figure's words to Homo sapiens gene names (unchecked): SNAR-E, NACA, HRAS, PSD

Caption: Ketamine preferentially targets postsynaptic AMPA/NMDA receptors, while riluzole’s antidepressant effects occur through direct regulation, mostly at presynaptic voltage-operated channels and glia. All potential targets for new, improved glutamatergic agents are described below.Presynaptic targets:Before release, Glu is packaged into vesicles by VGLUTs, which control glutamate concentration produced in the synaptic vesicles (Target I). Activation of voltage-gated sodium channels (Target II) and VOCCs (Target III) depolarizes the plasma membrane, allowing for the influx of sodium (through depolarization of axon terminals) and calcium (through interaction with the SNARE proteins) (Target IV), leading to the fusion of synaptic vesicles and the consequent release of Glu into the synaptic cleft. The type II mGluRs (mGlu2/3) are also present presynaptically (Target V), and may directly limit the synaptic release of Glu. These mGluRs also mediate feedback inhibition of Glu release, thus decreasing the activity of Glu synaptic terminals when the activation of presynaptic receptors reaches a certain level.Glia:Glu can also be directly released from glial cells, regulating synaptic activity pre-and post-synaptically (Target VI). After its release, large amounts of Glu are rapidly distributed across the synaptic cleft, where it can bind to glutamate receptors in the postsynaptic regions. The remaining unbound Glu is rapidly removed from the synaptic cleft to the presynaptic neuron mostly by glia and EAATs. The glial transporters EAAT1 (also known in rodents as GLAST) and EAAT2 (or GLT-1) are essential for blocking pathological increases in Glu levels (Target VII). Glial Glu transporter expression is upregulated by neuronal activity. Notably, the expression of Glu transporters by glial cells and their anatomical arrangement within the synaptic cleft can be dynamically and reversibly modified, and can directly regulate their ability to scavenge Glu.Postsynaptic neuron:AMPARs (GluR1-4) mediate fast Glu neurotransmission and play a major role in learning and memory through critical regulation of calcium metabolism, plasticity, and oxidative stress. When activated, these receptors open the transmembrane pore, thus allowing the influx of sodium and the consequent depolarization of the neuronal membrane (Target VIII).The NMDAR channel includes the subunits NR1, NR2 (NR2A—NR2D), and NR3 (NR3A and NR3B). Glu’s binding sites have been described mostly in the NR2 subunit, whereas the NR1 subunit is the site for its co-agonist, glycine. NR2A and NR2B subunit receptors are both highly expressed in brain areas implicated in mood regulation, but NMDA receptors containing NR2A mediate faster neurotransmission than NR2B receptors (Target IX).The mGluRs include eight receptor subtypes (mGluR1 to mGluR8) classified in three groups (I-III) based on their sequence homology and effectors. The mGluRs in group I, including mGluR1 and mGluR5, stimulate the breakdown of phosphoinositide phospholipids in the cell plasma membrane. mGluRs in Groups II (including mGLuR2/3) and III (including mGluRs 4, 6, 7, and 8) limit the generation of cAMP by activating inhibitory G-proteins.While Group I receptors are coupled to the phospholipase C signal transduction pathway, Group II and III mGluRs are both coupled in an inhibitory manner to the adenylyl cyclase pathway, which is involved in regulating the release of Glu or other neurotransmitters such as GABA (Target X).KARs are involved in excitatory neurotransmission by activating postsynaptic receptors, and in inhibitory neurotransmission by modulating GABA release. There are five types of KAR subunits: GluR5 (GRIK1), GluR6 (GRIK2), GluR7 (GRIK3), KA1 (GRIK4), and KA2 (GRIK5). GluR5-7 can form heteromers; KA1 and KA2 can only form functional receptors by binding with one of the GluR5-7 subunits. KARs have a more limited distribution in the brain than AMPARs and NMDARs, and their function is not well defined; they are believed to affect synaptic signaling and plasticity less than AMPARs (Target XI).Cytoplasmic PSD-enriched intracellular molecules (e.g. PSD93) interact with Glu receptors at the synaptic membrane to modulate receptor activity and signal transduction. PSD95 and similar scaffolding molecules link the NMDARs with intracellular enzymes that regulate signaling, and also provide a physical connection between diverse neurotransmitter systems to synchronize information from different effectors (Target XII).
